Reaction: H(+) (MNXM1) [side 1] + ADP (MNXM40333) [side 1] + sulfate (MNXM58) [side 2] + phosphate (MNXM9) [side 1] = ATP (MNXM3) [side 1] + sulfate (MNXM58) [side 1] + H2O (WATER) [side 1]
Mass and charge balanced. Transport between compartments.

The same reaction in each source database:
- BiGG: ADP C10H12N5O10P2 [cytosol] + H+ [cytosol] + Phosphate [cytosol] + Sulfate [extracellular] = ATP C10H12N5O13P3 [cytosol] + H2O H2O [cytosol] + Sulfate [cytosol]
- VMH: Water [cytosol] + ATP [cytosol] + sulfate [cytosol] => h [cytosol] + ADP [cytosol] + hydrogenphosphate [cytosol] + sulfate [extracellular]
- VMH: Water [cytosol] + ATP [cytosol] + sulfate [cytosol] => h [cytosol] + ADP [cytosol] + hydrogenphosphate [cytosol] + sulfate [periplasm]

Names: Active transport

Source identifiers: BiGG r1162, VMH r1162, VMH r1162pp
MetaNetX MNXR105437
